Organism: Homo sapiens

Regulation collected from pathway and interaction resources:
1. Binding partners, no direction known: TMBIM6 [HINT, HuRI, IntAct; PMID 33961781, 32296183]

Intercellular roles and location: transmembrane

Target: ODF4
Identifier: Q2M2E3
Protein name: Outer dense fiber protein 4